Organism: Campylobacter concisus (strain 13826)

Member: 7-cyano-7-deazaguanine synthase, gene queC (Ccon26_05170), UniProt A7ZCA8, EC 6.3.4.20
  7-carboxy-7-carbaguanine + NH4(+) + 2 ATP => 7-cyano-7-carbaguanine + 2 AMP + 2 diphosphate + 2 H(+) [RHEA:27982]
  7-carboxy-7-carbaguanine + ATP + H(+) => 7-carboxyadenylyl-7-carbaguanine + diphosphate [RHEA:85175]
  7-carboxyadenylyl-7-carbaguanine + NH4(+) => 7-amido-7-carbaguanine + AMP + 2 H(+) [RHEA:85179]
  7-amido-7-carbaguanine + ATP => 7-iminomethyladenylyl-7-carbaguanine + diphosphate [RHEA:85183]
  7-iminomethyladenylyl-7-carbaguanine => 7-cyano-7-carbaguanine + AMP + H(+) [RHEA:85187]
  Cofactors: Zn(2+)
  Function: Catalyzes the ATP-dependent conversion of 7-carboxy-7-deazaguanine (CDG) to 7-cyano-7-deazaguanine (preQ(0)).
  Evidence for the pathway: by sequence model

Pathway: 7-cyano-7-deazaguanine biosynthesis (purine metabolism) in Campylobacter concisus (strain 13826).
